Cell cycle map: CYCLINB module
Atlas of Cancer Signalling Network. Organism: Homo sapiens.

CYCLIN B module The last cyclin intervening in the cycle controls entry and exit of mitosis. CycB1/CDC2 activates the G2/M transition. The complex is inactivated by the protein kinase PKMYT1 (PMID:9001210; PMID:12697828; PMID:12814430). The dephosphorylation and activation of the CDK complex is controlled by the phosphatase CDC25C (PMID:12814430). The phosphorylation and inactivation of the CycB1/CDC2 complex is insured by the WEE1 and the dephosphorylation and activation by CDC25C (PMID:8348613). For full activation, CycB1/CDC2 phosphorylation by CAK (CycH/CDK7/MNAT1) is required (PMID:12459251).

Reactions and influences:
1. PKMYT1 [Cytosol] => PKMYT1 {phosphorylated} [Cytosol]
2. cyclin B1*/CDC2 (CDC2 {phosphorylated at Thr14}:cyclin B1) [Cytosol] => CDC2/cyclin B1 (cyclin B1:CDC2 {phosphorylated at Tyr15, phosphorylated at Thr14}) [Cytosol] (catalysed by PKMYT1 [Cytosol]; Phosphorylation only when CDC2 is bound to the cyclin D.; PMID 10373560, 9001210, 12814430)
3. CDC2/cyclin B1 (cyclin B1:CDC2) [Cytosol] => cyclin B1*/CDC2 (CDC2 {phosphorylated at Thr14}:cyclin B1) [Cytosol] (catalysed by PKMYT1 [Cytosol]; Phosphorylation only when CDC2 is bound to the cyclin B; PMID 10373560, 9001210, 12814430, 9268380)
4. cyclin B1*/CDC2 (CDC2 {phosphorylated at Tyr15}:cyclin B1) [Cytosol] => CDC2/cyclin B1 (cyclin B1:CDC2 {phosphorylated at Tyr15, phosphorylated at Thr14}) [Cytosol] (catalysed by PKMYT1 [Cytosol]; Phosphorylation only when CDC2 is bound to the cyclin D.; PMID 10373560, 9001210, 12814430)
5. CDC2/cyclin B1 (cyclin B1:CDC2) [Cytosol] => cyclin B1*/CDC2 (CDC2 {phosphorylated at Tyr15}:cyclin B1) [Cytosol] (catalysed by PKMYT1 [Cytosol]; Phosphorylation only when CDC2 is bound to the cyclin D.; PMID 10373560, 9001210, 12814430)
6. CDC2/cyclin B1 (cyclin B1:CDC2 {phosphorylated at Tyr15, phosphorylated at Thr14}) [Cytosol] => cyclin B1*/CDC2 (CDC2 {phosphorylated at Tyr15, phosphorylated at Thr14}:cyclin B1) [nucleus] (transport; PMID 10373560, 10395539, 11063929)
7. CDC2/cyclin B1 (cyclin B1:CDC2 {phosphorylated at Tyr15, phosphorylated at Thr14}) [Cytosol] => cyclin B1*/CDC2 (CDC2 {phosphorylated at Thr14}:cyclin B1) [Cytosol] (catalysed by CDC25C [Cytosol]; Dephosphorylation of CDC2 induces its activation.; PMID 10373560, 8348613, 12814430)
8. CDC2/cyclin B1 (cyclin B1:CDC2 {phosphorylated at Tyr15, phosphorylated at Thr14}) [Cytosol] => cyclin B1*/CDC2 (CDC2 {phosphorylated at Tyr15}:cyclin B1) [Cytosol] (catalysed by CDC25C [Cytosol]; Dephosphorylation of CDC2 induces its activation.; PMID 10373560, 8348613, 12814430)
9. cyclin B1*/CDC2 (CDC2 {phosphorylated at Tyr15, phosphorylated at Thr14}:cyclin B1) [nucleus] => cyclin B1*/CDC2 (cyclin B1:CDC2 {phosphorylated at Thr14}) [nucleus] (catalysed by CDC25C {phosphorylated} [nucleus]; dephosphorylation of CDC2 induce its activation; PMID 10373560, 8348613, 12814430)
10. cyclin B1*/CDC2 (CDC2 {phosphorylated at Tyr15, phosphorylated at Thr14}:cyclin B1) [nucleus] => CDC2/cyclin B1 (cyclin B1:CDC2 {phosphorylated at Tyr15, phosphorylated at Thr14}) [Cytosol] (transport; The NES (nuclear export signal) of the cyclin B allows its active export. Export via the CRM1 complex, seems to need GTPaseRan/TC4; PMID 10373560, 9679058, 9670027)
11. cyclin B1*/CDC2 (CDC2 {phosphorylated at Tyr15, phosphorylated at Thr14}:cyclin B1) [nucleus] => cyclin B1*/CDC2 (cyclin B1:CDC2 {phosphorylated at Tyr15}) [nucleus] (catalysed by CDC25C {phosphorylated} [nucleus]; Dephosphorylation of CDC2 induces its activation.; PMID 10373560, 8348613, 12814430)
12. cyclin B1*/CDC2 (cyclin B1:CDC2 {phosphorylated at Thr14}) [nucleus] => cyclin B1*/CDC2 (CDC2 {phosphorylated at Tyr15, phosphorylated at Thr14}:cyclin B1) [nucleus] (catalysed by WEE1 [nucleus]; CDC2 phosphorylation at Tyr15 by WEE1, only when CDC2 is bound to a cyclin. WEE1 allows CDC2 to stay in an inactive state after its translocation during G2.; PMID 12814430, 10373560, 8348613, 9001210, 1384126, 15037762)
13. cyclin B1*/CDC2 (cyclin B1:CDC2 {phosphorylated at Thr14}) [nucleus] => CDC2/cyclin B1 (CDC2:cyclin B1) [nucleus] (catalysed by CDC25C {phosphorylated} [nucleus]; dephosphorylation of CDC2 induce its activation; PMID 10373560, 8348613, 12814430)
14. cyclin B1*/CDC2 (cyclin B1:CDC2 {phosphorylated at Thr14}) [nucleus] => cyclin B1*/CDC2 (CDC2 {phosphorylated at Thr14}:cyclin B1) [Cytosol] (transport; The NES (Nuclear Export Signal) of cyclin B induces its active export. This export seems to be done via a CRM1 complex and would need the GTPaseRan/TC4; PMID 9679058, 9670027, 10373560)
15. CDC2/cyclin B1 (CDC2:cyclin B1) [nucleus] => cyclin B1*/CDC2 (cyclin B1:CDC2 {phosphorylated at Thr161}) [nucleus] (catalysed by CDK7 {phosphorylated at Thr170}:cyclin H:MNAT1 [nucleus]; CDK activity stimulated by its CAK-complex phosphorylation.; PMID 12459251, 12814430, 7799941)
16. CDC2/cyclin B1 (CDC2:cyclin B1) [nucleus] => cyclin B1*/CDC2 (cyclin B1:CDC2 {phosphorylated at Tyr15}) [nucleus] (catalysed by WEE1 [nucleus]; CDC2 phosphorylation at Tyr15 by WEE1, only when CDC2 is bound to a cyclin. WEE1 allows CDC2 to stay in an inactive state after its translocation in late G2; PMID 12814430, 10373560, 8348613, 9001210, 15037762)
17. WEE1 [nucleus] => WEE1 {phosphorylated} [nucleus] (catalysed by CHEK1 {phosphorylated at S317, phosphorylated at S345} [nucleus], cyclin B1*/CDC2 (cyclin B1:CDC2 {phosphorylated at Thr161}) [nucleus]; phosphorylation and inactivation of Wee1 kinase (yeast) Cyclin B phosphorylates Myt1 in vitro; PMID 8515817, 15070733, 7681363, 9268380)
18. CDH1 [nucleus] => CDH1 {phosphorylated} [nucleus] (catalysed by CDK2 {phosphorylated at Thr160}:cyclin A2 [nucleus], cyclin B1*/CDC2 (cyclin B1:CDC2 {phosphorylated at Thr161}) [nucleus]; CycB phosphorylates CDH1; PMID 10548110, 11598127)
19. cyclin B1*/CDC2 (cyclin B1:CDC2 {phosphorylated at Thr161}) [nucleus] => cyclin B1 [nucleus] + CDC2 {phosphorylated at Thr161} [nucleus] (dissociation)
20. CDC25C [nucleus] => CDC25C {phosphorylated} [nucleus] (catalysed by cyclin B1*/CDC2 (cyclin B1:CDC2 {phosphorylated at Thr161}) [nucleus]; Inactivated by phosphorylation by CHEK1 and CHEK2 Phosphorylation by CyclinB-CDC2; PMID 12478465, 12814430, 11313986)
21. CDC2 {phosphorylated at Thr161} [nucleus] => CDC2 [nucleus] (PMID 11355576)
22. cyclin B1 [nucleus] => (degraded) (catalysed by APC:CDC20 {phosphorylated} [nucleus]; PMID 16123593)
23. cyclin B1*/CDC2 (cyclin B1:CDC2 {phosphorylated at Tyr15}) [nucleus] => CDC2/cyclin B1 (CDC2:cyclin B1) [nucleus] (catalysed by CDC25C {phosphorylated} [nucleus]; Dephosphorylation of CDC2 induces its activation.; PMID 10373560, 8348613, 12814430, 1828290)
24. cyclin B1*/CDC2 (cyclin B1:CDC2 {phosphorylated at Tyr15}) [nucleus] => cyclin B1*/CDC2 (CDC2 {phosphorylated at Tyr15}:cyclin B1) [Cytosol] (transport; The NES (Nuclear Export Signal) of cyclin B induces its active export. This export seems to be done via a CRM1 complex and could need the GTPaseRan/TC4.; PMID 10373560, 9679058, 9670027)
25. cyclin B1*/CDC2 (CDC2 {phosphorylated at Tyr15}:cyclin B1) [Cytosol] => cyclin B1*/CDC2 (cyclin B1:CDC2 {phosphorylated at Tyr15}) [nucleus] (transport; PMID 10373560, 10395539, 11063929)
26. cyclin B1*/CDC2 (CDC2 {phosphorylated at Tyr15}:cyclin B1) [Cytosol] => CDC2/cyclin B1 (cyclin B1:CDC2) [Cytosol] (catalysed by CDC25C [Cytosol]; Dephosphorylation of CDC2 induces its activation.; PMID 10373560, 8348613, 12814430, 10827953, 8440392, 15456846, 12524548, 8119945, 8428594, 15107615, 12411508)
27. CDC2/cyclin B1 (cyclin B1:CDC2) [Cytosol] => CDC2/cyclin B1 (CDC2:cyclin B1) [nucleus] (transport; PMID 10373560, 11063929)
28. cyclin B1*/CDC2 (CDC2 {phosphorylated at Thr14}:cyclin B1) [Cytosol] => CDC2/cyclin B1 (cyclin B1:CDC2) [Cytosol] (catalysed by CDC25C [Cytosol]; Dephosphorylation of CDC2 induces its activation.; PMID 10373560, 8348613, 12814430)
29. cyclin B1*/CDC2 (CDC2 {phosphorylated at Thr14}:cyclin B1) [Cytosol] => cyclin B1*/CDC2 (cyclin B1:CDC2 {phosphorylated at Thr14}) [nucleus] (transport; PMID 10373560, 11063929)
30. CDC2 [Cytosol] + cyclin B1 [Cytosol] => CDC2/cyclin B1 (cyclin B1:CDC2) [Cytosol] (association; Cytoplasmic binding; PMID 9001210, 1717476)
31. MDM2 [nucleus] => MDM2 {phosphorylated at S395} [nucleus] (catalysed by ATM {phosphorylated at Ser 1981} [nucleus]; MDM2 phosphorylation by ATM inhibits its interaction with p53 Phosphorylation at Ser395; PMID 15140942, 11331603)

Genes: APC, CDC20, CDK2, CCNA1, CCNA2, CDK1, CCNB1, CCNB2, CCNB3, CDK7, CCNH, MNAT1, WEE1, CDC25C, FZR1, MDM2, CHEK1, PKMYT1, ATM